(-)-(1R,4S)-limonene-1,2- epoxide (cpd22575) in ModelSEED biochemistry

formula C10H16O, charge 0, mass 152.0; SMILES C=C(C)[C@H]1CC[C@@]2(C)O[C@H]2C1; InChIKey CCEFMUBVSUDRLG-LPEHRKFASA-N

MetaCyc CPD-10142

Formed in:
- NADPH + O2 + H+ + Limonene => H2O + NADP + (-)-(1R,4S)-limonene-1,2- epoxide (rxn37418, EC 1.14.13.107)
- NADH + O2 + H+ + Limonene => H2O + NAD + (-)-(1R,4S)-limonene-1,2- epoxide (rxn37419, EC 1.14.13.107)